Relations of Homo sapiens APOBEC3H in Comparative Toxicogenomics Database, through Pathway Commons

APOBEC3H is affected by Aflatoxin B2 alpha [PMID 30157460]; aflatoxin B1 [PMID 30157460]; benzo[a]pyrene [PMID 27901495]; caffeine [PMID 35688186]; cisplatin [PMID 27392435]; diuron [PMID 35967413]; paracetamol [PMID 29067470]; propanal [PMID 26079696]; silicon dioxide [PMID 25895662]; valproic acid [PMID 29154799].